microRNA: hsa-miR-125b-5p
Species: Homo sapiens
Database: miRTarBase
Content: experimentally tested microRNA to target interactions; genes are those of the organism named

Repressed targets with strong evidence (132):
- E2F3 (E2F transcription factor 3): Immunohistochemistry, Luciferase reporter assay, Northern blot, qRT-PCR, Western blot, Reporter assay;Other; Immunohistochemistry, qRT-PCR, Western blot (site GGGCUCUAAUGCCACACUCAGGGA, GGGCUCUAAUGCCACGAGUCC); PMID 20549700, 22523546
- RAF1 (Raf-1 proto-oncogene, serine/threonine kinase): Western blot, Western blot;Other; PMID 19825990
- CPSF6 (cleavage and polyadenylation specific factor 6): Luciferase reporter assay, Western blotting, qRT-PCR; PMID 32152226
- HOTTIP (HOXA distal transcript antisense RNA): Luciferase reporter assay, qRT-PCR; PMID 25424744
- CD44 (CD44 molecule (IN blood group)): Immunohistochemistry, Western blot; PMID 26686386
- CEBPA (CCAAT enhancer binding protein alpha): Luciferase reporter assay, qRT-PCR, Western blot; PMID 25982911
- FAS (Fas cell surface death receptor): ChIP-seq, Luciferase reporter assay, Microarray, qRT-PCR, Western blot; PMID 26272872
- BBC3 (BCL2 binding component 3): Luciferase reporter assay, qRT-PCR, Western blot; PMID 20886540
- LIFR (LIF receptor subunit alpha): Microarray, Western blot; PMID 25915540
- MCL1 (MCL1 apoptosis regulator, BCL2 family member): Luciferase reporter assay, qRT-PCR, Western blot (site ugucuuacgcuucucucaggga, ugucuuacgcuucucugtccca); Luciferase reporter assay, Western blot; In situ hybridization, Luciferase reporter assay, qRT-PCR, Western blot (site 5'UUGUCUUACGCUUCUCUCAGGGA3'); Luciferase reporter assay, qRT-PCR, Western blot, In situ hybridization (site UUGUCUUACGCUUCUCUCAGGGA); PMID 22942733, 22824797, 26504803, 32685005
- IKZF2 (IKAROS family zinc finger 2): Luciferase reporter assay, Microarray, qRT-PCR, Western blot; PMID 22723551
- SCNN1A (sodium channel epithelial 1 subunit alpha): Luciferase reporter assay, qRT-PCR, Western blot (site GUAAGUGCCUUGCGGUCAGGGAC); PMID 25173609
- NEU1 (neuraminidase 1): Immunohistochemistry, Luciferase reporter assay, qRT-PCR, Western blot; PMID 27220320
- ERBB2 (erb-b2 receptor tyrosine kinase 2): Western blot; Luciferase reporter assay, Northern blot, qRT-PCR, Western blot (site CAGAAGCCCUGAUGUGUCCUCAGGGA); Luciferase reporter assay, Microarray, Western blot; Luciferase reporter assay, Western blot (site CAGAAGCCCUGAUGUGUCCUCAGGGA); qRT-PCR, Luciferase reporter assay, Immunoblot, Western blot; Luciferase reporter assay, Western blot (site CUCAGGGA); Luciferase reporter assay; Luciferase reporter assay, qRT-PCR, Western blot (site GAUGUGUCCUCAGGGA, GAUGUGUCCACTGCG); Western blot, Luciferase reporter assay, Northern blot, qRT-PCR, Microarray, Other, Immunoblot; PMID 19825990, 17110380, 20864407, 22460089, 25388283, 26966351, 26544868, 25833836, 21935352
- SUV39H1 (SUV39H1 histone lysine methyltransferase): qRT-PCR, Western blot; PMID 27304919
- DKK3 (dickkopf Wnt signaling pathway inhibitor 3): ChIP-seq, Luciferase reporter assay, qRT-PCR, Western blot (site UGUUCUCCUCGUCCAUCAGGGAU, UGUUCUCCUCGUCCACTGAAAAU); PMID 27788486
- LIPA (lipase A, lysosomal acid type): Luciferase reporter assay, Microarray, qRT-PCR, Western blot; PMID 22723551
- EGFR (epidermal growth factor receptor): Immunohistochemistry, Western blot; PMID 26686386
- ARID3A (AT-rich interaction domain 3A): Luciferase reporter assay, qRT-PCR, Western blot; PMID 22469780
- CGN (cingulin): Western blot (site UCCCUGAG); PMID 28082316
- CCNB1 (cyclin B1): Luciferase reporter assay, Western blotting; PMID 33859745
- PHF8 (PHD finger protein 8): Luciferase reporter assay; PMID 26309412
- SET (SET nuclear proto-oncogene): Luciferase reporter assay, qRT-PCR, Western blot (site GCAGGAUGACCUCAGGGC, GCAGGAUGACGAGUCCCC); PMID 27383536
- ERBB3 (erb-b2 receptor tyrosine kinase 3): Luciferase reporter assay, Northern blot, qRT-PCR, Western blot (site UCCCUGUGGCACUCAGGGA); Immunoblot, Immunohistochemistry, Luciferase reporter assay, qRT-PCR (site cugcucccuguggcacucaggga); Western blot, qRT-PCR; Luciferase reporter assay, Northern blot, qRT-PCR, Western blot, Other, Immunoblot, Immunohistochemistry; PMID 17110380, 23146892, 23519125, 18056640, 21935352, 21719191
- CDH5 (cadherin 5): qRT-PCR, Western blot (site GTTGTCACATCTCAGGGA); PMID 22391569
- ANGPT2 (angiopoietin 2): Immunoblot, Luciferase reporter assay; PMID 27577856
- VDR (vitamin D receptor): Luciferase reporter assay, Western blot (site GAAAUGCAUCCAUUCCUCAGGGA); qRT-PCR, Western blot; Luciferase reporter assay, Western blot, Other, qRT-PCR (site GAAAUGCAUCCAUUCCUCAGGGA); PMID 19437538, 22213330, 32538430
- PTH1R (parathyroid hormone 1 receptor): Luciferase reporter assay, qRT-PCR, Western blot; PMID 26351562
- AHRR (aryl hydrocarbon receptor repressor): Immunoblot, Luciferase reporter assay; PMID 24176857
- SEMA4C (semaphorin 4C): Luciferase reporter assay, qRT-PCR, Western blot (site ACAGGCACCAGCUACCUCAGGGA, ACAGGCACCAGCUACAGACUUUC); PMID 25605244
- MXD1 (MAX dimerization protein 1): Immunofluorescence, Immunohistochemistry, Luciferase reporter assay, qRT-PCR, Western blot (site ugcaucaaucggacucgggggc); PMID 23099851
- STARD13 (StAR related lipid transfer domain containing 13): Luciferase reporter assay (site CAGUGUGACAUCAAACUCAGGGA); Immunohistochemistry, Luciferase reporter assay, qRT-PCR, Western blot (site CAGUGUGACAUCAAACUCAGGGA, UAGAUCGUUACAGCUUCAGGGAA); PMID 22693547, 27220320
- LACTB (lactamase beta): Luciferase reporter assay, Western blot (site AATTGGTTCTTTATACTCAGGGA, AATTGGTTCTTTATAGTCAGGGA); PMID 26603571
- MMP13 (matrix metallopeptidase 13): Luciferase reporter assay (site UCAGAGACACUGUUGAUAAAAACUCAGGCAAAGAAAA, UCAGAGACACUGUUGAUAAAAAGUGACCCAAAGAAAA); PMID 22782903
- PRKRA (protein activator of interferon induced protein kinase EIF2AK2): Luciferase reporter assay, qRT-PCR, Western blot (site AUUGAUUGUUAAAUUUCAGGGA); PMID 21935352
- IRF4 (interferon regulatory factor 4): qRT-PCR, Luciferase reporter assay (site GUAGGUAUGUCUGUGCCAUUUCUCAGGGAAG); PMID 20497960
- EIF5A2 (eukaryotic translation initiation factor 5A2): Luciferase reporter assay, qRT-PCR, Western blot; PMID 24811246
- IKZF4 (IKAROS family zinc finger 4): Luciferase reporter assay, Microarray, qRT-PCR, Western blot; PMID 22723551
- TNF (tumor necrosis factor): ChIP, Luciferase reporter assay, qRT-PCR, Western blot; PMID 26435691
- FGFR2 (fibroblast growth factor receptor 2): Immunohistochemistry, Luciferase reporter assay, qRT-PCR, Western blot (site AAACAGGACAGCACUGGGAACCUAGCUACACUGAGCAGGGAG); PMID 21412257
- TP53 (tumor protein p53): Luciferase reporter assay, Western blot; In situ hybridization, Luciferase reporter assay, qRT-PCR, Western blot, Reporter assay;qRT-PCR;Other (site AGACUUGUUUUAUGCUCAGGGU); Luciferase reporter assay, qRT-PCR, Western blot (site AGACUUGUUUUAUGCUCAGGGU ); Luciferase reporter assay; Next Generation Sequencing (NGS), qRT-PCR, Western blot (site 5'AAGACUUGUUUUAU3'); Luciferase reporter assay, Western blot, In situ hybridization, qRT-PCR, Reporter assay;qRT-PCR;Other, Other, Next Generation Sequencing (NGS); Luciferase reporter assay, Western blot, In situ hybridization, qRT-PCR, Reporter assay;qRT-PCR;Other, Other, Next Generation Sequencing (NGS) (site AAGACUUGUUUUAUGCUCAGGGU); PMID 20216554, 19293287, 21935352, 23497288, 22331826, 26585673, 20006673, 33859745, 32209695, 33134795, 20029422
- BMPR1B (bone morphogenetic protein receptor type 1B): Luciferase reporter assay; Luciferase reporter assay, qRT-PCR, Western blot; PMID 19738052, 28214897
- IGF1R (insulin like growth factor 1 receptor): Luciferase reporter assay, qRT-PCR; PMID 26455324
- BCL3 (BCL3 transcription coactivator): Luciferase reporter assay (site UCCCAGAGCUGGUGGACCCAGGGA, UCCGAGCUGGUGGACCA); PMID 20658525
- BTG2 (BTG anti-proliferation factor 2): Luciferase reporter assay, qRT-PCR, Western blot; PMID 27613090
- ABTB1 (ankyrin repeat and BTB domain containing 1): Luciferase reporter assay; Luciferase reporter assay, westernblotting, qrt-pcr (site UGGGGGUGGACACCACUCAGGGA); PMID 22689670, 33305155
- DRAM2 (DNA damage regulated autophagy modulator 2): Luciferase reporter assay, qRT-PCR, Western blot (site GAGUCCCU); Luciferase reporter assay, Western blotting, qRT-PCR, ELISA (site GUAAUGAUUAUGAUUCUCAGGGA); PMID 27518550, 33121314
- PPP1CA (protein phosphatase 1 catalytic subunit alpha): Luciferase reporter assay, qRT-PCR, Western blot (site GGCCGAGGCUGCAGCUCAGGGC); Immunohistochemistry, In situ hybridization, Luciferase reporter assay, Microarray, qRT-PCR, Western blot (site GGCCGAGGCUGCAGCUCAGGGC, GGCUGGAGCUGCAGCCUGAAAC); Luciferase reporter assay, Western blot, qRT-PCR; PMID 21935352, 25240408, 25001178
- GAB2 (GRB2 associated binding protein 2): Luciferase reporter assay, qRT-PCR, Western blot; PMID 26354435
- SMO (smoothened, frizzled class receptor): Luciferase reporter assay, Western blot; Luciferase reporter assay, Western blot (site GACAGGGCCCUGGAGCUCAGGGU); PMID 20216554, 18756266
- APLN (apelin): Luciferase reporter assay, Next Generation Sequencing (NGS), qRT-PCR; PMID 26585673
- PODXL (podocalyxin like): Luciferase reporter assay; PMID 25738314
- DUSP6 (dual specificity phosphatase 6): Luciferase reporter assay, Western blot, qRT-PCR; PMID 25001178
- E2F2 (E2F transcription factor 2): Luciferase reporter assay, qRT-PCR, Western blot (site GCCUGCCAUCCACCCCUCAGGGA, GCCUGCCAUCCACCCGUCACCCA); PMID 22999819
- EPOR (erythropoietin receptor): Luciferase reporter assay; PMID 24165569
- CDK1 (cyclin dependent kinase 1): Luciferase reporter assay, Western blotting; PMID 33859745
- MAN1B1 (mannosidase alpha class 1B member 1): Luciferase reporter assay, qRT-PCR, Western blot (site CUCUGGUGUUUACAAGCU---GGACUCAGGGA); PMID 23940818
- PIAS3 (protein inhibitor of activated STAT 3): Luciferase reporter assay, Western blot (site CUACAAGUCUCCGGGUGUCACUCAUGUGCCCGCUAGGGAA); PMID 23857508
- IGF2 (insulin like growth factor 2): Luciferase reporter assay, Northern blot, Western blot (site UCGUGGGAUGGGUGCUUUCAGGGG, UCGUGGGAUGGGUGCUUAGUCCC); PMID 21200031
- HPRT1 (hypoxanthine phosphoribosyltransferase 1): Western blotting, qRT-PCR, in vitro cullelar assays (site CUAUAAUGAAUACUUCAGGGA); PMID 37810145
- HMGA2 (high mobility group AT-hook 2): Luciferase reporter assay; PMID 17563749
- CSNK2A1 (casein kinase 2 alpha 1): Luciferase reporter assay, Western blot (site UCGAACUUUUCAUAACUCAGGGG, ACAAAAAUGUAGCU UCUCAGGGG); PMID 24098452
- KCNA1 (potassium voltage-gated channel subfamily A member 1): Luciferase reporter assay, Western blotting; PMID 32435510
- MAPK14 (mitogen-activated protein kinase 14): ChIP-seq, EMSA, Immunoblot, Luciferase reporter assay, qRT-PCR, Western blot (site CAACUUUAUAAAGAUAAAAUAUCCUCAGGGG, CAACUUUAUAAAGAUAAAAUAUCCAGACCCGG); PMID 22854965
- BMF (Bcl2 modifying factor): immunoblot, Luciferase reporter assay, qRT-PCR (site CCACCUCCAGCAGACCUCAGGGA//GGUCAGAAUUCUAUUCUCAGGGU); immunoblot, Luciferase reporter assay, qRT-PCR, Other; PMID 19471102, 20029422
- ICAM2 (intercellular adhesion molecule 2): Luciferase reporter assay, QRTPCR; PMID 23591197
- DDB2 (damage specific DNA binding protein 2): Luciferase reporter assay, Western blotting, qRT-PCR (site UGGAAACUCAGGGA); PMID 36636074
- PIGF (phosphatidylinositol glycan anchor biosynthesis class F): Luciferase reporter assay, qRT-PCR, Western blot (site CCAGAGGCCCUGGAGGUCUCCAGGGG, CAGAGGCCCAGCGACACGACGCA); PMID 21703189
- PIK3CB (phosphatidylinositol-4,5-bisphosphate 3-kinase catalytic subunit beta): qRT-PCR, Western blot; PMID 26458815
- STAT3 (signal transducer and activator of transcription 3): Western blot (site AGGCCCUCAGCAAAGCUCAGGGA); Luciferase reporter assay, Western blot (site CTTGGTATAAGGGACTCGAGTTGGTCTGTGC, CTTGGTATAAGAGTTGGTCTGTGC); Microarray, Other, Western blot, luciferasereporterassay, qrt-pcr; PMID 28108732, 27576314, 33921710, 32982449
- NCOR2 (nuclear receptor corepressor 2): Luciferase reporter assay, Western blot; PMID 23514806
- EPO (erythropoietin): Luciferase reporter assay; Other, Luciferase reporter assay; PMID 24165569, 20194440
- LIN28A (lin-28 RNA binding posttranscriptional regulator A): Reporter assay; B-globin reporter assay, Luciferase reporter assay (site GCACUGUGUUCUCAGGUA, UACAUGAGCAAUCUCAGGGAU); Luciferase reporter assay (site TCCTGCACTGTGTTCTCAGGTACAT, AGGTACATGAGCAATCTCAGGGATAGCC); Immunoblot, Luciferase reporter assay, qRT-PCR (site GUUCUCAGGUACAUGAGCAAUCUCAGGGAUA); Luciferase reporter assay, Western blot (site AGGGACUCUAACGAGUACAUG, AGGACGGCUAACGAGUACAUG); PMID 18230348, 16495412, 16227573, 22366319, 22277001
- TNFAIP3 (TNF alpha induced protein 3): qRT-PCR, Western blot (site CAAACATTTTGCTGCTGCCTCAGGGAAAG); Luciferase reporter assay, qRT-PCR, Western blot (site CUCAGGG); qRT-PCR, Western blot, Luciferase reporter assay; PMID 22550173, 27637078, 32039213
- JAK2 (Janus kinase 2): qRT-PCR, Western blot; PMID 26011312
- EIF4EBP1 (eukaryotic translation initiation factor 4E binding protein 1): Immunoblot, Immunohistochemistry, In situ hybridization, Luciferase reporter assay, Microarray, qRT-PCR; Luciferase reporter assay, qRT-PCR, Western blot (site CGAACCCUUCCUUCCGAAUtt, GAUCAUCUAUGACCGGAAAtt); PMID 22071331, 26646586
- GRIN2A (glutamate ionotropic receptor NMDA type subunit 2A): Luciferase reporter assay, qRT-PCR (site UCCUCCCUUCUGGUGAUGACUCAGGGU); PMID 20159450
- DGAT1 (diacylglycerol O-acyltransferase 1): Luciferase reporter assay; PMID 19635812
- SIRT7 (sirtuin 7): Flow, Immunoblot, Luciferase reporter assay, Microarray, Northern blot, qRT-PCR, Western blot; Luciferase reporter assay, qRT-PCR, Western blot (site GCUCACCAGGCCAGUCUCAGGGC); PMID 23079745, 26770454
- FES (FES proto-oncogene, tyrosine kinase): Luciferase reporter assay, Western blot; PMID 28389358
- BAK1 (BCL2 antagonist/killer 1): Luciferase reporter assay, qRT-PCR, Western blot; Luciferase reporter assay, qRT-PCR, Western blot (site CUUUGCAGUUGGACUCUCAGGGA); Luciferase reporter assay; Luciferase reporter assay,  (site CUUUGCAGUUGGACUCUCAGGGA); Luciferase reporter assay (site CUUUGCAGUUGGACUCUCAGGGA); Luciferase reporter assay, qRT-PCR, Western blot, Other, ; PMID 18056640, 21823019, 23497288, 23928699, 27158338, 20729973, 21719191
- LIN28B (lin-28 RNA binding posttranscriptional regulator B): Luciferase reporter assay, qRT-PCR, Western blot (site GGACAAAGAACUUGCUCAGGGA); PMID 20827722
- MAP2K7 (mitogen-activated protein kinase kinase 7): Luciferase reporter assay, qRT-PCR; PMID 33921710
- PCTP (phosphatidylcholine transfer protein): Luciferase reporter assay, Microarray, qRT-PCR, Western blot; PMID 22723551
- GPC1 (glypican 1): Luciferase reporter assay, Western blotting; PMID 32435510
- MX1 (MX dynamin like GTPase 1): ELISA, Luciferase reporter assay, RNA-seq, Western blotting; PMID 32209695
- FZD6 (frizzled class receptor 6): Luciferase reporter assay; PMID 27698350
- MMP26 (matrix metallopeptidase 26): Luciferase reporter assay (site AUUCAACCUGUCCUUUCAGGGAG, AUUCAACCUGUCCUUUAGUCCCAG); PMID 27143441
- TET2 (tet methylcytosine dioxygenase 2): Luciferase reporter assay; PMID 24120864
- TP53INP1 (tumor protein p53 inducible nuclear protein 1): Luciferase reporter assay, Northern blot, qRT-PCR, Western blot (site AAGCAAAAAUUUAUUCUCAGGGU, AGUGUUCAAUCCCAGAGUCCCU ); qRT-PCR, Western blot; PMID 21970405, 26388699
- SGPL1 (sphingosine-1-phosphate lyase 1): Luciferase reporter assay; Luciferase reporter assay, Other, PAR-CLIP; PMID 19635812, 18756266
- KLC2 (kinesin light chain 2): Luciferase reporter assay, qRT-PCR, Western blot; PMID 25668010
- VPS4B (vacuolar protein sorting 4 homolog B): Luciferase reporter assay (site 5芒鈧鈩⒚⑩偓娄GGT CAA GAA芒鈧娄3); PMID 25403182
- ETS1 (ETS proto-oncogene 1, transcription factor): Immunoblot, Luciferase reporter assay (site AUAUUUUAGGAGCUGCUCAGGGA); Western blot, qRT-PCR; PMID 21444677, 24486760
- ALOX5 (arachidonate 5-lipoxygenase): Luciferase reporter assay, qRT-PCR, Western blot; PMID 25589070
- PRDM1 (PR/SET domain 1): qRT-PCR, Luciferase reporter assay (site AAAGUUACUGAAAUCUCAGGGCAUGAA); Chromatin immunoprecipitation, Immunoblot, Luciferase reporter assay, Microarray, qRT-PCR (site GCAGUGAAAAU); Luciferase reporter assay, qRT-PCR, Western blot; PMID 20497960, 26655851, 27613090
- BCL2L2 (BCL2 like 2): Luciferase reporter assay, Western blot; Luciferase reporter assay, Western blot, qRT-PCR; PMID 22824797, 25001178
- TPD52 (tumor protein D52): Luciferase reporter assay, Western blotting, qRT-PCR (site UUUGAAAACUGAAUGUCAGGGC); PMID 35320453
- CDKN2A (cyclin dependent kinase inhibitor 2A): Western blot (site GGGGACTCGAAGGGATCAAGTGTT); Immunoprecipitation, Luciferase reporter assay, Western blot; PMID 20347935, 23585871
- PIK3CD (phosphatidylinositol-4,5-bisphosphate 3-kinase catalytic subunit delta): Luciferase reporter assay, qRT-PCR, Western blot (site ggguacccucuagauucagggau); Luciferase reporter assay, qRT-PCR, Western blot (site UCAGGGA); PMID 23160634, 24517182
- AKT1 (AKT serine/threonine kinase 1): qRT-PCR, Western blot; PMID 18649363
- APC (APC regulator of Wnt signaling pathway): Luciferase reporter assay, qRT-PCR, Western blot; PMID 28176874
- MMP2 (matrix metallopeptidase 2): Luciferase reporter assay (site 5'...CAGCAAG----AGAACCUCAGGGA...3', 5'...CAGCAAG----AGAACGAGUCCCU...3'); PMID 27133077
- HK2 (hexokinase 2): Luciferase reporter assay, qRT-PCR (site CUCAGGGA); Luciferase reporter assay, qRT-PCR, westernblotting; PMID 22593586, 32415544
- RPS6KA1 (ribosomal protein S6 kinase A1): Luciferase reporter assay, ELISA, GFP reporter assay, Immunoblot, Immunoprecipitaion, qRT-PCR, Western blot (site cagcugguuacucagggu, cagcugguuagucgggau); Luciferase reporter assay, qRT-PCR, Western blot; PMID 21643012, 27613090
- SPHK1 (sphingosine kinase 1): Luciferase reporter assay (site CCGUACGUAUGCACAUCGAGUGC, CCGUACGUAUGCACAUGGCGCGC); PMID 26807182
- MUC1 (mucin 1, cell surface associated): Reporter assay;Western blot; PMID 20729973
- MAP3K11 (mitogen-activated protein kinase kinase kinase 11): Luciferase reporter assay, Microarray, qRT-PCR, Western blot; Luciferase reporter assay, qRT-PCR, Western blot; PMID 26138442, 27613090
- NES (nestin): Luciferase reporter assay (site UCCUGAGACCCUAACUUGUGA); PMID 23016664
- CBFB (core-binding factor subunit beta): Luciferase reporter assay, qRT-PCR, Western blot (site UGGCUUCUGUUUUAUUCAGGGA, UGGCUUCUGUUUAUAGUCCCA ); Luciferase reporter assay; PMID 21903586, 22689670
- SFRP5 (secreted frizzled related protein 5): Luciferase reporter assay (site AUCUGGGUGAAGACCUCAGGGU , AUCUGGGUGAAGACGCAUACUU ); PMID 27592695
- IKZF3 (IKAROS family zinc finger 3): Luciferase reporter assay, Microarray, qRT-PCR, Western blot; PMID 22723551
- GSS (glutathione synthetase): Luciferase reporter assay, Microarray, qRT-PCR, Western blot; PMID 22723551
- CCNJ (cyclin J): Luciferase reporter assay, Western blot (site UUAAAAUACAUUUAACUCAGGGA); PMID 24098452
- ENPEP (glutamyl aminopeptidase): Luciferase reporter assay, Western blot (site AGAGUACUUAAUAUACUCAGGGA); PMID 24098452
- NKIRAS2 (NFKB inhibitor interacting Ras like 2): ELISA, qRT-PCR, Luciferase reporter assay, Western blot (site UCCUCUGGCCCCUCCUUCUUACCUCAGA); PMID 20351193
- TBC1D1 (TBC1 domain family member 1): Luciferase reporter assay; PMID 19635812
- SMAD4 (SMAD family member 4): Luciferase reporter assay, Western blot (site uaauugcuaguguuuucagggau); PMID 22357933
- MEGF9 (multiple EGF like domains 9): Luciferase reporter assay, Western blot (site UUUUUUAAAACAGUGUCAGGGAU, AGGCUGAUGGUCCUCICUCAGGGU); PMID 24098452
- HMGA1 (high mobility group AT-hook 1): Luciferase reporter assay; PMID 17563749
- CDKN2D (cyclin dependent kinase inhibitor 2D): Luciferase reporter assay, qRT-PCR, Western blot; PMID 27763644
- GLI1 (GLI family zinc finger 1): Luciferase reporter assay; PMID 18756266
- ARID3B (AT-rich interaction domain 3B): Luciferase reporter assay (site GACAGCGUUGUCCAAUCAGGGAU, AUGCAGGGGAGACGACUCAGGGA); PMID 22307404
- VPS51 (VPS51 subunit of GARP complex): Luciferase reporter assay; PMID 25172656
- NTRK3 (neurotrophic receptor tyrosine kinase 3): Luciferase reporter assay, Western blot, Reporter assay (site UCCUACUAGGACCACAAGGGACCAAGGGAAUCAGGGA); PMID 17483472
- ACADS (acyl-CoA dehydrogenase short chain): Luciferase reporter assay, Western blotting, qRT-PCR; PMID 31912457
- IL6R (interleukin 6 receptor): Luciferase reporter assay, qRT-PCR, Western blot (site gaauaauacaguaucucagggc, gaauaauacaguaucugtcccc); Luciferase reporter assay, Western blot; PMID 22942733, 22824797
- KLF13 (KLF transcription factor 13): Microarray, qRT-PCR, Western blot; PMID 19396866
- FOXA1 (forkhead box A1): Luciferase reporter assay, Western blotting, Microarray, qRT-PCR; PMID 32201519
- CYP24A1 (cytochrome P450 family 24 subfamily A member 1): qRT-PCR, Luciferase reporter assay, Western blot, Northern blot, Reporter assay (site UCAUAUCCAACUCAGGGA); qRT-PCR, Luciferase reporter assay, Western blot, Northern blot, Other, Reporter assay; PMID 19570947, 20026422
- BAX (BCL2 associated X, apoptosis regulator): Luciferase reporter assay, Western blotting; PMID 33859745
- BCL2 (BCL2 apoptosis regulator): Luciferase reporter assay, Western blot (site AUUUCCCAAGUUUGGAUCAGGGAG, AUUUCCCAAGUUUGGAUCUCCCAG); PMID 22293115

Tested and not found to be a functional target (2):
- KRT7 (keratin 7): Immunoblot, qRT-PCR; PMID 19378336
- LIF (LIF interleukin 6 family cytokine): ELISA; PMID 19011087

Weak evidence from CLASH, PMID 23622248 (217):
SLC25A1, EMC1, ZNF395, PRKAG1, NRDC, FBXL20, GPRIN1, CARHSP1, CMTM4, BCL2L13, HBS1L, RHOV, SPEN, FMNL3, RYBP, ZMYND11, DHX57, PDS5A, FAT1, BCKDK, SMYD5, NDOR1, FBN1, RNH1, PSMB1,
FZD4, STC2, AURKB, FBXO38, THRAP3, MED1, UBAP2L, IRS4, TMEM9, FXR1, FRAT2, THUMPD1, VCL, AIRIM, LTA4H, RPLP0, CCNE1, PLXND1, KHSRP, CEBPG, ARF3, TNRC6B, TASOR, PABPC4, CNOT12,
RPS12, NNT, TIMM23, ZNF212, THAP3, TAF15, H2BC18, SORT1, MTMR12, VDAC1, SHMT1, RRP7A, ACTMAP, COX7C, SUPT6H, NHERF2, MYO19, HSPD1, RPS3A, RPL35A, CDRT4, CD320, NPTN, HNRNPK, HSPA1B,
SPRTN, EIF5, MTMR4, MEPCE, PIP4K2C, ZNF592, RPS7, PKM, MATR3, THUMPD3, MFHAS1, CRTC1, MT-ND6, KIF24, PRMT2IP, NME2, PCBP2, EMD, WNK1, ESRP2, PPM1H, CTDSP1, CSRNP2, RFWD3, LUC7L3,
B4GALT3, PTOV1, FUS, RPL3, GALNT18, ZNF483, PRDX2, SMC2, FAM199X, TIMM10, SSR3, ATP5F1B, DELE1, HOXA13, NUP205, RGS19, SINHCAF, USP8, SDHB, HSPBP1, MTMR3, ADRM1, LBX2, SLC19A1, EEF1A1,
CNGB1, ZNF875, DHX38, SRRM2, E2F7, HUWE1, SEC24A, MAP3K2, HACL2, RNASEH2A, ZDHHC5, SNRPB, PAM, HMGN1, RMND5A, ACLY, SUGP2, ZFYVE1, SIK2, NSUN2, SMIM8, PDZD11, UNKL, XIAP, LSM14B,
UNG, ETF1, CHMP3, LSS, AKAP19, TARDBP, CEP170, S100A8, WDR11, PSAT1, PLA2G4F, BACH1, RASGRP1, GABRB3, KPNB1, GRINA, STARD8, MTRF1L, BCOR, DYNC2H1, FAM91A1, MMAB, ABL1, PALM2AKAP2, KMT2D,
NEBL, PTGES, HDGF, EHMT1, EXTL3, PCDHGB2, SMC6, GANAB, DDX50, SLC16A4, UBA6, R3HDM2, MTF1, ADM, CCDC124, IP6K1, STRN3, CHPF2, MYEF2, PMAIP1, NRARP, TEF, NPM1, LTV1, EXOC7,
CREBBP, ABCC1, MRTO4, CEMIP2, RASAL2, PARP1, TDG, ACSS1, NDC1, NUP93, MTNAP1, BTBD3, RIMS4, RPS28, EPHA7, RANBP2, EDEM1

Weak evidence from HITS-CLIP, PMID 19536157 (9):
GPAT4, IPPK, EIF1AD, MON1B, HMGCLL1, C1D, ZNF177, CD244, PTGS1

Weak evidence from HITS-CLIP, PMID 23313552 (4):
ASB16, GOLGA1, PTBP1, TNFRSF10B

Weak evidence from HITS-CLIP, PMID 23706177 (1):
HRH4

Weak evidence from HITS-CLIP, PMID 23824327 (12):
BACE2, C2orf15, EIF4E, FAM174B, GJB7, HID1, KRTAP5-9, NEGR1, PANK1, PFKM, SIX1, TMEM59

Weak evidence from HITS-CLIP, PMID 24906430 (1):
LINS1

Weak evidence from HITS-CLIP, PMID 28735896 (2):
CPLANE2, TNPO3

Weak evidence from Immunoblot, Northern blot, PMID 15722555 (1):
TRIM71

Weak evidence from Microarray, PMID 17891175 (19):
- ABCC4 (ATP binding cassette subfamily C member 4 (PEL blood group))
- ATXN1 (ataxin 1)
- CASC3 (CASC3 exon junction complex subunit)
- KCNS3 (potassium voltage-gated channel modifier subfamily S member 3)
- LYPLA2 (lysophospholipase 2)
- MKNK2 (MAPK interacting serine/threonine kinase 2)
- PABPC1 (poly(A) binding protein cytoplasmic 1)
- PLEKHA8 (pleckstrin homology domain containing A8)
- PPAT (phosphoribosyl pyrophosphate amidotransferase)
- QSOX2 (quiescin sulfhydryl oxidase 2)
- RNF144A (ring finger protein 144A)
- RPL29 (ribosomal protein L29)
- SAMD10 (sterile alpha motif domain containing 10)
- SEL1L (SEL1L adaptor subunit of SYVN1 ubiquitin ligase)
- SLC35A4 (solute carrier family 35 member A4)
- SLC7A1 (solute carrier family 7 member 1)
- SLC7A6 (solute carrier family 7 member 6)
- SMARCD2 (SWI/SNF related BAF chromatin remodeling complex subunit D2)
- ULK3 (unc-51 like kinase 3)

Weak evidence from PAR-CLIP, PMID 20371350 (7):
IFRD2 CLDN12 PPP2CA ARIH2 CENPP LSM4 SLC35G1

Weak evidence from PAR-CLIP, PMID 21572407 (11):
- AFG2A (AAA ATPase AFG2A)
- ANAPC16 (anaphase promoting complex subunit 16)
- ANKRD33B (ankyrin repeat domain 33B)
- DHX33 (DEAH-box helicase 33)
- DYRK2 (dual specificity tyrosine phosphorylation regulated kinase 2)
- NUP37 (nucleoporin 37)
- PPP1R37 (protein phosphatase 1 regulatory subunit 37)
- SLC67A2 (solute carrier family 67 member 2)
- STOX2 (storkhead box 2)
- TMEM101 (transmembrane protein 101)
- UBR7 (ubiquitin protein ligase E3 component n-recognin 7)

Weak evidence from PAR-CLIP, PMID 22012620 (4):
- HOXD1 (homeobox D1)
- LONRF2 (LON peptidase N-terminal domain and ring finger 2)
- OPRL1 (opioid related nociceptin receptor 1)
- PLEKHG5 (pleckstrin homology and RhoGEF domain containing G5)

Weak evidence from PAR-CLIP, PMID 22100165 (2):
- SEC14L3 (SEC14 like lipid binding 3)
- SH3BP5L (SH3 binding domain protein 5 like)

Weak evidence from PAR-CLIP, PMID 22291592 (1):
- PLXDC1 (plexin domain containing 1)

Weak evidence from PAR-CLIP, PMID 23446348 (6):
- GOLGA8B (golgin A8 family member B)
- RAB4A (RAB4A, member RAS oncogene family)
- YOD1 (YOD1 deubiquitinase)
- SPHAR
- TLCD5 (TLC domain containing 5)
- ZSWIM6 (zinc finger SWIM-type containing 6)

Weak evidence from PAR-CLIP, PMID 23592263 (4):
EHD1, GOLGA8A, REST, TOR2A

Weak evidence from PAR-CLIP, PMID 24398324 (3):
- NBPF11 (NBPF member 11)
- SCARB2 (scavenger receptor class B member 2)
- ZNF385A (zinc finger protein 385A)

Weak evidence from PAR-CLIP, PMID 26701625 (5):
COPZ1, FBXL18, NF2, PWWP3A, SEMA4B

Weak evidence from PAR-CLIP, PMID 27292025 (2):
TACC2, TMEM63C
